Ortholog: sulfite reductase (NADPH) flavoprotein alpha-component
KEGG ortholog K00380
Symbol: cysJ
EC: 1.8.1.2

## Reactions catalysed
  Hydrogen sulfide + 3 NADP+ + 3 H2O <=> Sulfite + 3 NADPH + 3 H+ (R00858)

## Pathways
  Sulfur metabolism (map00920)
  Metabolic pathways (map01100)
  Microbial metabolism in diverse environments (map01120)
  Sulfur cycle (map01320)

## Modules
  Assimilatory sulfate reduction, sulfate => H2S (M00176)

## Functional classification
  Enzymes > 1. Oxidoreductases > 1.8  Acting on a sulfur group of donors > 1.8.1  With NAD+ or NADP+ as acceptor > 1.8.1.2  assimilatory sulfite reductase (NADPH)

## Genes in model organisms
  Saccharomyces cerevisiae (budding yeast): MET10
  Escherichia coli K-12 MG1655: cysJ
  Bacillus subtilis subsp. subtilis 168: cysJ
  Schizosaccharomyces pombe (fission yeast): met10
  Pseudomonas aeruginosa PAO1: PA4513

## Cross-references
  COG: COG0369
  GO: 0004783

## References
  Ostrowski J et al. Characterization of the flavoprotein moieties of NADPH-sulfite reductase from Salmonella typhimurium and Escherichia coli. Physicochemical and catalytic properties, amino acid sequence deduced from DNA sequence of cysJ, and comparison with NADPH-cytochrome P-450 reductase. J Biol Chem 264:15796-808 (1989) PMID:2550423
